Complex: KSR1-RAF1-MAP2K1 complex
Species: Homo sapiens
Database: CORUM
Description: IMP (Ras effector and ubiquitin-protein isopeptide ligase family member) significantly inhibited the association of c-Raf with KSR1. This is in stark contrast to the insensitivity of KSR1·B-Raf complexes to IMP expression. Since the authors did not specify Mek, we used isoform Mek1.
Synonyms: KSR1-RAF1-MEK complex
Functions: MAPK cascade; mitogen-activated protein kinase kinase binding; protein serine/threonine kinase binding
Cell line: HEK293 cells
Purification: anti tag coimmunoprecipitation
Reference: PMID 18332145

Subunits (3):
- KSR1 (kinase suppressor of ras 1): Kinase suppressor of Ras 1
- MAP2K1 (mitogen-activated protein kinase kinase 1): Dual specificity mitogen-activated protein kinase kinase 1
- RAF1 (Raf-1 proto-oncogene, serine/threonine kinase): RAF proto-oncogene serine/threonine-protein kinase
